Pathway: UMP biosynthesis via de novo pathway
Organism: Campylobacter jejuni (strain RM1221)

Class: Pyrimidine metabolism

Sub-pathway: (S)-dihydroorotate from bicarbonate
Step 2 of 3: Aspartate carbamoyltransferase catalytic subunit, gene pyrB (CJE1241), UniProt Q5HU06, EC 2.1.3.2
  carbamoyl phosphate + L-aspartate = N-carbamoyl-L-aspartate + phosphate + H(+) [RHEA:20013]
  Function: Catalyzes the condensation of carbamoyl phosphate and aspartate to form carbamoyl aspartate and inorganic phosphate, the committed step in the de novo pyrimidine nucleotide biosynthesis pathway.
  Evidence for the pathway: by sequence model

Sub-pathway: UMP from orotate
Step 1 of 2: Orotate phosphoribosyltransferase, gene pyrE (CJE0284), UniProt Q5HWM9, EC 2.4.2.10
  orotidine 5'-phosphate + diphosphate = orotate + 5-phospho-alpha-D-ribose 1-diphosphate [RHEA:10380]
  Cofactors: Mg(2+)
  Evidence for the pathway: by sequence model
Step 2 of 2: Orotidine 5'-phosphate decarboxylase, gene pyrF (CJE0430), UniProt Q5HW86, EC 4.1.1.23
  orotidine 5'-phosphate + H(+) = UMP + CO2 [RHEA:11596]
  Evidence for the pathway: by sequence model
